Reaction: 2-dehydropantoate [side 1] = 2-dehydropantoate [side 2]
Mass and charge balanced. Transport between compartments.
Compounds:
- 2-dehydropantoate (MNXM959; chebi:11561), C6H9O4, charge -1, SMILES CC(C)(CO)C(=O)C(=O)[O-]

The same reaction in each source database:
- BiGG: 2-Dehydropantoate [mitochondrion] = 2-Dehydropantoate [cytosol]
- BiGG: 2-Dehydropantoate [nucleus] = 2-Dehydropantoate [cytosol]
- ModelSEED: 2-Dehydropantoate [inside] = 2-Dehydropantoate [outside]

Names: 2 Dehydropantoate mitochondrial transport; 2-Dehydropantoate transport, nucleus; 2-Dehydropantoate mitochondrial transport; 2-Dehydropantoate transport; 2DHPtm; R_2DHPtn

Source identifiers: BiGG 2DHPtm, BiGG 2DHPtn, ModelSEED rxn09806, ModelSEED rxn34540
MetaNetX MNXR94793
